Type: synthetic organic

Targets:
1. ABL proto-oncogene 1, non-receptor tyrosine kinase [ABL1] (inhibitor, inhibition; pIC50 6.3; human; PMID 30075624)
2. discoidin domain receptor tyrosine kinase 1 [DDR1] (inhibitor, inhibition; pIC50 8.0; human; PMID 30075624)
3. discoidin domain receptor tyrosine kinase 1 [DDR1] (inhibitor, inhibition; pKd 8.1; human; PMID 30075624)
4. discoidin domain receptor tyrosine kinase 2 [DDR2] (inhibitor, inhibition; pKd 8.1; human; PMID 30075624)
5. discoidin domain receptor tyrosine kinase 2 [DDR2] (inhibitor, inhibition; pIC50 7.7; human; PMID 30075624)
6. EPH receptor A2 [EPHA2] (inhibitor, inhibition; pKd 6.6; human; PMID 30075624)
7. EPH receptor A7 [EPHA7] (inhibitor, inhibition; pKd 6.7; human; PMID 30075624)
8. EPH receptor A8 [EPHA8] (inhibitor, inhibition; pKd 7.1; human; PMID 30075624)
9. EPH receptor B2 [EPHB2] (inhibitor, inhibition; pKd 6.6; human; PMID 30075624)
10. LCK proto-oncogene, Src family tyrosine kinase [LCK] (inhibitor, inhibition; pKd 6.7; human; PMID 30075624)
11. neurotrophic receptor tyrosine kinase 1 [NTRK1] (inhibitor, inhibition; pKd 7.0; human; PMID 30075624)
12. neurotrophic receptor tyrosine kinase 2 [NTRK2] (inhibitor, inhibition; pKd 8.0; human; PMID 30075624)
13. neurotrophic receptor tyrosine kinase 3 [NTRK3] (inhibitor, inhibition; pKd 8.0; human; PMID 30075624)
14. serine/threonine kinase 10 [STK10] (inhibitor, inhibition; pKd 8.0; human; PMID 30075624)
15. TEK receptor tyrosine kinase [TEK] (inhibitor, inhibition; pKd 6.4; human; PMID 30075624)

Ligand: DDR1/2 inhibitor 5n